Organism: Homo sapiens

Receptors in cell-cell communication lists:
1. BMPR 1A/1B/2: listed by Kirouac 2010

Ligand: bone morphogenetic protein 7 (BMP7)